Pathway figure: Potyvirus interactions with plant UPR, autophagy, and cell death pathways
Paper: ER stress and viral defense: Advances and future perspectives on plant unfolded protein response in pathogenesis. Binita Adhikari, et al. J Biol Chem. 2025 Apr;301(4). PMC11982459, F2
Automatic matches of the figure's words to Homo sapiens gene names (unchecked): EEF1A1, EEF1A2, HBS1L, NAP1L1, NRP1, OPTN, ERN1, GDF10, HSPA5, NBR1, MAP1LC3B

Caption: Schematic representation of potyvirus interactions with plant UPR, autophagy, and cell death pathways. This diagram illustrates the interactions between potyviruses and the UPR, highlighting the modulation of key cellular pathways, including autophagy, and cell death. SMV P3 interacts with cellular EF1A to inhibit the UPR and trigger cell death. SCMV P1 blocks bZIP60 mRNA splicing, suppressing the IRE1-mediated UPR pathway. TuMV (turnip mosaic virus) and PVY (potato virus Y) 6K2 proteins activate both IRE1- and bZIP28-mediated UPR pathways. In addition, TuMV and other potyvirus 6K2 proteins are associated with the ER to form VRCs. Potyviral proteins NIb and VPg-Pro localize to the nucleus, where they are hypothesized to influence the transcriptional activities of bZIP60 and bZIP28. Mature VRCs bud off and merge with multivesicular bodies (MVBs), incorporating autophagy-related factors, such as NBR1, ATG8f, and Beclin-1, which promote viral replication. These autophagy receptors may also facilitate the turnover of viral replication proteins. In some cases, VRC–MVB complexes are transported to the cell wall, whereas others are directed to viral cylindrical inclusions and plasmodesmata to enhance cell-to-cell movement. Additional VRCs interact with chloroplasts. The interconnections between the UPR, autophagy, and cell death pathways underscore the complex strategies employed by potyviruses to manipulate host cellular processes during infection. bZIP28, basic leucine zipper 28; bZIP60, basic leucine zipper 60; EF1A, eukaryotic elongation factor 1A; SMV, soybean mosaic virus; TuMV, turnip mosaic virus; UPR, unfolded protein response; VRC, viral replication complex
